OR5H6 (olfactory receptor, family 5, subfamily H, member 6)
Signalling relations curated in SPIKE. Organism: Homo sapiens.

Member of: Olfactory receptors-F5 (family)